Reaction: 2-hydroxy-N-methyl-5-oxoproline = N-methyl-2-oxoglutaramate
Mass and charge balanced.

The same reaction in each source database:
- MetaCyc: N-methyl-2-oxoglutaramate => 2-hydroxy-N-methyl-5-oxoproline
- ModelSEED: N-Methyl-2-oxoglutaramate = 2-hydroxy-N-methyl-5-oxoproline

Names: RXN-12906.c

Source identifiers: MetaCyc RXN-12906, ModelSEED rxn23237
MetaNetX MNXR117796
